References for The Caveolin (Caveolin) Family (TC 8.A.26)

Breuer, M., H. Berger, and A. Borchers. (2020). Caveolin 1 is required for axonal outgrowth of motor neurons and affects Xenopus neuromuscular development. Sci Rep 10: 16446.
Cagliani, R., N. Bresolin, A. Prelle, A. Gallanti, F. Fortunato, M. Sironi, P. Ciscato, G. Fagiolari, S. Bonato, S. Galbiati, S. Corti, C. Lamperti, M. Moggio, and G.P. Comi. (2003). A CAV3 microdeletion differentially affects skeletal muscle and myocardium. Neurology 61: 1513-1519.
Codenotti, S., M. Vezzoli, P.L. Poliani, M. Cominelli, F. Bono, H. Kabbout, F. Faggi, N. Chiarelli, M. Colombi, I. Zanella, G. Biasiotto, A. Montanelli, L. Caimi, E. Monti, and A. Fanzani. (2016). Caveolin-1, Caveolin-2 and Cavin-1 are strong predictors of adipogenic differentiation in human tumors and cell lines of liposarcoma. Eur J. Cell Biol. [Epub: Ahead of Print]
Gautier-Stein, A., J. Chilloux, M. Soty, B. Thorens, C. Place, C. Zitoun, A. Duchampt, L. Da Costa, F. Rajas, C. Lamaze, and G. Mithieux. (2023). A caveolin-1 dependent glucose-6-phosphatase trafficking contributes to hepatic glucose production. Mol Metab 101700. [Epub: Ahead of Print]
Huo, J., L. Mo, X. Lv, Y. Du, and H. Yang. (2025). Ion Channel Regulation in Caveolae and Its Pathological Implications. Cells 14:.
Li, X., F. Yao, W. Zhang, C. Cheng, B. Chu, Y. Liu, Y. Mei, Y. Wu, X. Zou, and L. Hou. (2014). Identification, expression pattern, cellular location and potential role of the caveolin-1 gene from Artemia sinica. Gene 540: 161-170.
McMahon, K.A., H. Zajicek, W.P. Li, M.J. Peyton, J.D. Minna, V.J. Hernandez, K. Luby-Phelps, and R.G. Anderson. (2009). SRBC/cavin-3 is a caveolin adapter protein that regulates caveolae function. EMBO. J. 28: 1001-1015.
Meshulam, T., J.R. Simard, J. Wharton, J.A. Hamilton, and P.F. Pilch. (2006). Role of caveolin-1 and cholesterol in transmembrane fatty acid movement. Biochemistry 45: 2882-2893.
Morrill GA., Kostellow AB. and Askari A. (2012). Caveolin-Na/K-ATPase interactions: role of transmembrane topology in non-genomic steroid signal transduction. Steroids. 77(11):1160-8.
Pérez-Verdaguer, M., J. Capera, R. Martínez-Mármol, M. Camps, N. Comes, M.M. Tamkun, and A. Felipe. (2016). Caveolin interaction governs Kv1.3 lipid raft targeting. Sci Rep 6: 22453.
Root, K.T., J.A. Julien, and K.J. Glover. (2019). Secondary structure of caveolins: a mini review. Biochem Soc Trans. [Epub: Ahead of Print]
Shikanai, M., S. Ito, Y.V. Nishimura, R. Akagawa, M. Fukuda, M. Yuzaki, Y.I. Nabeshima, and T. Kawauchi. (2023). Rab21 regulates caveolin-1-mediated endocytic trafficking to promote immature neurite pruning. EMBO Rep e54701. [Epub: Ahead of Print]
Shin, J., Y.H. Jung, D.H. Cho, M. Park, K.E. Lee, Y. Yang, C. Jeong, B.H. Sung, J.H. Sohn, J.B. Park, and D.H. Kweon. (2015). Display of membrane proteins on the heterologous caveolae carved by caveolin-1 in the Escherichia coli cytoplasm. Enzyme Microb Technol 79-80: 55-62.
Smith, H.M., S.M. Khairallah, A.H. Nguyen, E. Newman-Smith, and W.C. Smith. (2021). Misregulation of cell adhesion molecules in the Ciona neural tube closure mutant bugeye. Dev Biol 480: 14-24. [Epub: Ahead of Print]
Udayantha, H.M.V., S.D.N.K. Bathige, T.T. Priyathilaka, S. Lee, M.J. Kim, and J. Lee. (2017). Identification and characterization of molluscan caveolin-1 ortholog from Haliotis discus discus: Possible involvement in embryogenesis and host defense mechanism against pathogenic stress. Gene Expr Patterns 27: 85-92. [Epub: Ahead of Print]
Zhao, Y., J. Yu, A. Huang, Q. Yang, G. Li, Y. Yang, and Y. Chen. (2023). ROS impairs tumor vasculature normalization through an endocytosis effect of caveolae on extracellular SPARC. Cancer Cell Int 23: 152.